superpathway of sulfur oxidation (Acidianus ambivalens)

Organisms with evidence: Acidianus ambivalens, Metallosphaera cuprina, Ancylobacter novellus, Thiobacillus denitrificans, Arabidopsis thaliana
Source: MetaCyc
The source copy stores no step order; order and directions below are inferred from shared metabolites.

Steps:
1. 2 thiosulfate + a quinone => tetrathionate + a quinol (EC 1.8.5.2; 1.8.5.2-RXN)
   enzyme: thiosulphate:quinone oxidoreductase [Acidianus ambivalens], encoded by doxA (P97224) + doxD (P97207); inhibited by metabisulfite, dithionite, sulfite, Triton X-100
2. 2 [DsrE3A thiosulfate-carrier protein]-L-cysteine + tetrathionate + an oxidized unknown electron carrier => 2 [DsrE3A thiosulfate-carrier protein]-L-cysteine-S-thiosulfonate + a reduced unknown electron carrier (EC 2.8.1.-; RXN-16432)
   enzyme: tetrathionate:protein L-cysteine thiosulfate transferase [Metallosphaera cuprina], encoded by dsrE3A (F4G1H3)
   follows step 3
3. a [DsrE3A thiosulfate-carrier protein]-L-cysteine-S-thiosulfonate + a [TusA]-L-cysteine => a [TusA]-L-cysteine-S-thiosulfonate + a [DsrE3A thiosulfate-carrier protein]-L-cysteine (EC 2.8.1.-; RXN-16433)
   enzyme: thiosulfate transferase [Metallosphaera cuprina], encoded by tusA (F4G0D8)
   follows step 4
4. a [TusA]-L-cysteine-S-thiosulfonate + 3 H2O + an oxidized unknown electron carrier => a [TusA]-L-cysteine + 2 sulfite + 3 H+ + a reduced unknown electron carrier (RXN-17802)
   no enzyme is linked to this step in the database
5. 4 S0 + 4 H2O + oxygen => 2 hydrogen sulfide + 2 sulfite + 4 H+ (EC 1.13.11.55; 1.13.11.55-RXN)
   enzyme: sulfur oxygenase reductase [Acidianus ambivalens], encoded by sor (P29082); inhibited by iodoacetate, p-chloromercuribenzoate, N-ethylmaleimide, Fe2+, FAD, Fe3+
6. adenosine 5'-phosphosulfate + Reduced-AprM <=> sulfite + AMP + Oxidized-AprM + 2 H+ (EC 1.8.99.2; RXN-23218)
   enzyme: adenylylsulfate reductase, gene not recorded
7. sulfite + 2 oxidized c-type cytochrome + H2O => sulfate + 2 reduced c-type cytochrome + 2 H+ (EC 1.8.2.1; SULFITE-DEHYDROGENASE-RXN)
   enzyme: sulfite dehydrogenase, gene not recorded
   enzyme: sulfite dehydrogenase, gene not recorded (protein sulfite dehydrogenase α subunit + sulfite dehydrogenase β subunit + sulfite dehydrogenase γ subunit); inhibited by Hg2+, arsenite, iodoacetate, N-ethylmaleimide
   enzyme: sulfite dehydrogenase, gene not recorded; cofactors: heme b, heme c, Mo2+; inhibited by phosphate (noncompetitive), sulfate (noncompetitive), chloride (noncompetitive)
   enzyme: sulfite dehydrogenase [Starkeya novella], encoded by sorA (Q9LA16) + sorB (Q9LA15); cofactors: heme b, heme d, Mo2+; inhibited by sulfate (noncompetitive)
   follows step 5, 4
8. adenosine 5'-phosphosulfate + phosphate => sulfate + H+ + ADP (EC 2.7.7.5; SULFATE-ADENYLYLTRANSFERASE-ADP-RXN)
   enzyme: adenylylsulfate:phosphate adenylyltransferase [Thiobacillus denitrificans], encoded by apt (Q9LA72)
   enzyme: adenylylsulfate:phosphate adenyltransferase, gene not recorded
   enzyme: adenylylsulfate:phosophate adenylyltransferase [Arabidopsis thaliana], encoded by HINT4 (At4g16566)
9. Reduced-AprM + a menaquinone => Oxidized-AprM + a menaquinol (RXN-23217)
   enzyme: AprM:menaquinone reductase, gene not recorded

Genes (9): doxA, doxD, dsrE3A, tusA, sor, sorA, sorB, apt, HINT4

Identifier: PWY-5304
Pathway class: Sulfur Oxidation
Sub-pathways: sulfite oxidation II; thiosulfate oxidation II (via tetrathionate)
Expected taxonomic range: Thermoprotei
